Pancreas Function - Alpha Cell
Source: PathBank, through Pathway Commons. Organism: Homo sapiens.
Genes (29): ABCC8, ALG10B, CACNA1A, CACNA1C, CACNA1G, CACNA1H, CACNA2D2, CACNB1, CHRNA4, CHRNB2, GRIN1, GRIN2A, GRIN3A, KCND2, KCNE2, KCNH2, KCNIP2, KCNQ2, KCNQ3, KCNQ4, KCNQ5, ORAI1, SCN10A, SCN1B, SCN5A, SLC2A2, SNTA1, SNTB1, SNTB2
Small molecules (4): D-glucopyranose; calcium(2+); potassium(1+); sodium(1+)
These relations were computed from reaction records, so a cited paper may support only one of the underlying steps.

Binary relations derived from the pathway's reactions:
Each of ABCC8, KCND2, KCNE2, KCNH2, KCNIP2 controls transport of the chemical potassium(1+) [PMID 9023774, 9230439, 9452476, 9831708, 10025409, 10219239 and 51 more].
ALG10B controls transport of the chemical potassium(1+).
Each of CACNA1A, CACNB1, GRIN1, GRIN2A, ORAI1 controls transport of the chemical calcium(2+) [PMID 1309948, 2457808, 2844759, 5961668, 6218823, 8107964 and 49 more].
Each of CACNA1C, CACNA2D2 controls transport of the chemical calcium(2+) [PMID 1309948, 2457808, 2844759, 5961668, 6218823, 7641683 and 63 more].
Each of CACNA1G, CACNA1H, GRIN3A, KCNQ2, KCNQ3, KCNQ4, KCNQ5 controls transport of the chemical calcium(2+).
Each of CHRNA4, CHRNB2 controls transport of the chemical sodium(1+) [PMID 1309946, 1325650, 7720699, 8626462, 8987816, 9037075 and 38 more]; potassium(1+); calcium(2+) [PMID 1309948, 2457808, 2844759, 5961668, 6218823, 8107964 and 49 more].
Each of SCN10A, SCN1B, SCN5A controls transport of the chemical sodium(1+) [PMID 1309946, 1325650, 7720699, 8626462, 8987816, 9037075 and 38 more].
SLC2A2 controls transport of the chemical D-glucopyranose [PMID 1701966, 2182619, 2656669, 3103217, 3170580, 3399500 and 23 more].
Each of SNTA1, SNTB1, SNTB2 controls transport of the chemical sodium(1+).
Found in complexes with one another: SCN5A, SNTA1, SNTB1, SNTB2 [PMID 14681455, 19899002, 29068540].
Found in complexes with one another: CACNA1A, CACNA2D2, CACNB1.